cysteine-S-conjugate beta-lyase
KEGG ortholog K01760
Symbol: metC
EC: 4.4.1.13

[Reactions catalysed]
L-Cysteine + H2O <=> Hydrogen sulfide + Pyruvate + Ammonia (R00782)
L-Cystathionine + H2O <=> L-Homocysteine + Ammonia + Pyruvate (R01286)
L-Cystine + H2O <=> Pyruvate + Ammonia + Thiocysteine (R02408)
L-Selenocystathionine + H2O <=> Selenohomocysteine + Ammonia + Pyruvate (R04941)
L-Cysteine-S-conjugate + H2O <=> Thiol + Ammonia + Pyruvate (R12188)

[Pathways]
Cysteine and methionine metabolism (map00270)
Selenocompound metabolism (map00450)
Metabolic pathways (map01100)
Biosynthesis of secondary metabolites (map01110)
Biosynthesis of amino acids (map01230)
Peroxisome - yeast (map04149)

[Modules]
Methionine biosynthesis, aspartate => homoserine => methionine (M00017)

[Functional classification]
Enzymes > 4. Lyases > 4.4  Carbon-sulfur lyases > 4.4.1  Carbon-sulfur lyases (only sub-subclass identified to date) > 4.4.1.13  cysteine-S-conjugate beta-lyase

[Genes in model organisms]
Saccharomyces cerevisiae (budding yeast): IRC7, STR3
Arabidopsis thaliana (thale cress): CBL
Escherichia coli K-12 MG1655: metC
Bacillus subtilis subsp. subtilis 168: yjcJ
Schizosaccharomyces pombe (fission yeast): cbl1
Oryza sativa japonica (Japanese rice): 107275791, 4340283

[Cross-references]
COG: COG0626
GO: 0047804

[References]
Auger S et al. The metIC operon involved in methionine biosynthesis in Bacillus subtilis is controlled by transcription antitermination. Microbiology 148:507-18 (2002) doi:10.1099/00221287-148-2-507
